Type: natural product

Targets:
Nav1.7 [SCN9A] (channel blocker; pIC50 5.3; human; PMID 35297036)
Nav1.7 [SCN9A] (channel blocker; pIC50 4.7; human; PMID 35297036)
Nav1.8 [SCN10A] (channel blocker; pIC50 5.3; human; PMID 39835903)
TRPA1 [Trpa1] (activator, agonist; pEC50 6.2; rat; PMID 38408345)
TRPM8 [Trpm8] (antagonist; pIC50 6.8; rat; PMID 38408345)
TRPM8 [Trpm8] (antagonist; rat; PMID 21902175)

Ligand: cannabigerol